Pathway: L-cysteine biosynthesis
Organism: Xanthomonas oryzae pv. oryzae (strain KACC10331 / KXO85)

Class: Amino-acid biosynthesis

Sub-pathway: L-cysteine from L-serine
Step 1 of 2: Serine O-succinyltransferase, gene metX (XOO2093), UniProt Q5H124, EC 2.3.1.-
  succinyl-CoA + L-serine = O-succinyl-L-serine + CoA [RHEA:52820]
  Location: Cytoplasm
  Evidence for the pathway: by sequence model
